Organism: Homo sapiens
General function: Involved in transferase activity
Domains: NTP_transferase (PF00483)

## Reactions
reaction R00885 (experimental data)

## Pathways
Amino sugar and nucleotide sugar metabolism (map00520); Fructose and mannose metabolism (map00051); GDP-alpha-D-mannose biosynthesis

## Associated metabolites
Guanosine triphosphate; Guanosine diphosphate mannose; Guanosine diphosphate; Phosphate; D-Mannose 1-phosphate; Pyrophosphate

## Gene Ontology
Biological process: dolichol-linked oligosaccharide biosynthetic process; protein N-linked glycosylation via asparagine; post-translational protein modification; GDP-mannose biosynthetic process
Cellular component: cytosol
Function: transferase activity, transferring phosphorus-containing groups; transferase activity; nucleotidyltransferase activity; catalytic activity
Molecular function: GTP binding; mannose-1-phosphate guanylyltransferase activity
Process: metabolic process; biosynthetic process

## References
PMID 14702039, PMID 15815621, PMID 15489334

Protein: Mannose-1-phosphate guanyltransferase alpha (gene GMPPA, UniProt Q96IJ6, HMDBP03737, locus 2q35); also called GDP-mannose pyrophosphorylase A, GTP-mannose-1-phosphate guanylyltransferase alpha